Caption: Multiple signaling cascades are activated following IL-6 binding to its receptor (GP130). Ligand binding causes GP130 dimerization and activation (phosphorylation) of the associated JAK kinase, which then activates downstream STAT transcription factor. GP130 activation can also transduce second messenger signaling via the RAS/RAF/MEK/ERK pathway to activate MAP kinase (MAPK). In addition, this inflammatory cytokine can also initiate the PI3K signaling at the membrane, which can either activate IκB kinase (IKK) and thus enhance NF-κB transcription factor function or PI3K may activate the downstream protein kinase B (AKT) which suppress NF-κB activation. Therefore, IL-6 signaling activates multiple redox signaling networks that may crosstalk with AR and activate it in a ligand-independent manner. IL-6: interleukin-6; JAK: Janus associated kinase; STAT: signal transducers and activators of transcription; NF-κB: nuclear factor kappa B
Paper: Oxidative stress and redox signaling in CRPC progression: therapeutic potential of clinically-tested Nrf2-activators. Debasis Mondal, et al. Cancer Drug Resist. 2021;4(1):96-124. PMC9019181, F3
Pathway figure: Oxidative stress and redox signaling in CRPC progression: therapeutic potential of clinically-tested Nrf2-activators
